Receptor: dlp
Organism: Drosophila melanogaster

Ligands in cell-cell communication lists:
1. hh (Protein hedgehog): listed by FlyPhoneDB, FlyPhoneDB2; WNT signaling pathway; high rank; annotation; HEDGEHOG signaling pathway
2. wg (Protein wingless): listed by FlyPhoneDB, FlyPhoneDB2; WNT signaling pathway; high rank; annotation; HEDGEHOG signaling pathway
3. Lar (Tyrosine-protein phosphatase Lar): listed by FlyPhoneDB2; other; high rank; annotation
4. Mp: listed by FlyPhoneDB2; other; moderate rank; prediction
5. Notum (Palmitoleoyl-protein carboxylesterase NOTUM): listed by FlyPhoneDB2; other; high rank; annotation
6. Pvf1: listed by FlyPhoneDB2; other; moderate rank; prediction
7. Spn28B: listed by FlyPhoneDB2; other; moderate rank; prediction
8. bnl: listed by FlyPhoneDB2; other; moderate rank; prediction
9. vn (Protein vein): listed by FlyPhoneDB2; other; moderate rank; prediction